Type: protein
Organism: Homo sapiens

Curated causal relations that act on it:
- MAGEL2 (MAGE-like protein 2) up-regulates the activity of [this protein] by binding.
  Evidence (PMID 23452853; Homo sapiens): Our mechanistic studies uncovered that K63-linked ubiquitination of WASH K220 by MAGE-L2-TRIM27 is required for endosomal F-actin nucleation and retrograde transport. These results suggest that K63-linked ubiquitination of WASH K220 by TRIM27 is required for WASH function in retrograde transport.
- TRIM27 (Zinc finger protein RFP) up-regulates the activity of [this protein] by ubiquitination at Lys220 (DAPLSISkREQLEQQ).
  Evidence (PMID 23452853; Homo sapiens): Our mechanistic studies uncovered that K63-linked ubiquitination of WASH K220 by MAGE-L2-TRIM27 is required for endosomal F-actin nucleation and retrograde transport. These results suggest that K63-linked ubiquitination of WASH K220 by TRIM27 is required for WASH function in retrograde transport.

Regulated entity: WASHC1
Identifier: A8K0Z3
Protein name: WASH complex subunit 1